Organism: Homo sapiens
Category: Drug Action

## Summary
Bevantolol is a beta blocker and calcium channel blocker. It is an oral drug used for the treatment of angina pectoris and hypertension. It targets the myocytes in heart where it acts mainly as a beta-1 adrenergic receptor antagonist, but also an L-type calcium channel blocker. It exerts it’s effects by inhibiting beta-1 adrenergic receptors, which is coupled to the G-protein signaling cascade. Inhibition of this receptor prevents activation of the signaling cascade which activates protein kinase. Protein kinase is required to activate calcium channels in the cell membrane, causing them to open and allow Ca2+ to enter the cell. Ca2+ activates the ryanodine receptor on the sarcoplasmic reticulum, which transports Ca2+ from the sarcoplasmic reticulum into the cytosol. Ca2+ in the cytosol binds to troponin to cause muscle contraction. Since protein kinase activation does not occur, there is a low concentration of Ca2+ in the cell. The low concentration of Ca2+ means that less Ca2+ binds to troponin, reducing inotropy/muscle contraction. In cardiac pacemaker cells a decrease in intracellular Ca2+ decreases the slope of phase 4 of the action potential. The time taken to reach threshold is longer, therefore, the heart rate is decreased. Due to the decreased force of contraction and heart rate, the blood pumped of the heart exerts less force on the blood vessels, thus the blood pressure decreases. This is also effective for treating angina because lowering the heart rate and force of contraction reduces the oxygen demand and how hard the heart has to work. Possible side effects from taking bevantolol include fatigue, headache, dizziness, edema and gastrointestinal upset.

## Proteins
Tropomyosin alpha-1 chain (TPM1, P09493); Tropomyosin beta chain (TPM2, P07951); Beta-1 adrenergic receptor (ADRB1, P08588); Ryanodine receptor 2 (RYR2, Q92736); cAMP-dependent protein kinase type I-alpha regulatory subunit (PRKAR1A, P10644); Sodium/calcium exchanger 1 (SLC8A1, P32418); Sarcoplasmic/endoplasmic reticulum calcium ATPase 2 (ATP2A2, P16615); cAMP-dependent protein kinase catalytic subunit alpha (PRKACA, P17612)

## Compounds and other labels in the diagram
Activation; Adenosine diphosphate; Adenosine triphosphate; Bevantolol; Calcium; Epinephrine; Oxprenolol; Phosphate; Propranolol; Sodium; Troponin; Water

## References
PMID 10441323, PMID 10441324, PMID 2844796, PMID 1374913, PMID 11241183, PMID 14702039, PMID 15046072, PMID 8809036, PMID 11159936, PMID 12891677, PMID 15048902

Pathway: Bevantolol Beta Blocker Cardiac Action Pathway (SMP0122915, PW124257)